SMCC complex
Homo sapiens, CORUM

Several identical subunits appear in protein complexes like DRIP/ARC, CRSP, NAT, PC2, SMCC and Mediator, indicating that unique classes of transcription activators may share common sets or subsets of cofactors.

Synonyms: SRB/MED-containing cofactor complex
Functions: nucleus; negative regulation of DNA-templated transcription; positive regulation of DNA-templated transcription
Purification: anti tag coimmunoprecipitation
Reference: PMID 10024883

Subunits (8):
- CCNC (cyclin C): Cyclin-C
- CDK8 (cyclin dependent kinase 8): Cyclin-dependent kinase 8
- MED1 (mediator complex subunit 1): Mediator of RNA polymerase II transcription subunit 1
- MED14 (mediator complex subunit 14): Mediator of RNA polymerase II transcription subunit 14
- MED21 (mediator complex subunit 21): Mediator of RNA polymerase II transcription subunit 21
- MED24 (mediator complex subunit 24): Mediator of RNA polymerase II transcription subunit 24
- MED31 (mediator complex subunit 31): Mediator of RNA polymerase II transcription subunit 31
- MED6 (mediator complex subunit 6): Mediator of RNA polymerase II transcription subunit 6
